Ortholog: dTDP-4-amino-4,6-dideoxy-D-glucose/dTDP-4-amino-2,4-dideoxy-beta-L-xylose transaminase
KEGG ortholog K21328
Symbol: calS13, atmS13
EC: 2.6.1.33, 2.6.1.-

[Reactions catalysed]
* dTDP-4-amino-4,6-dideoxy-D-glucose + 2-Oxoglutarate <=> dTDP-4-oxo-6-deoxy-D-glucose + L-Glutamate (R02773)
* dTDP-4-amino-2,4-dideoxy-beta-L-xylose + 2-Oxoglutarate <=> dTDP-4-oxo-2-deoxy-beta-L-xylose + L-Glutamate (R11475)

[Pathways]
* Polyketide sugar unit biosynthesis (map00523)
* Metabolic pathways (map01100)
* Biosynthesis of secondary metabolites (map01110)

[Functional classification]
* Enzymes > 2. Transferases > 2.6  Transferring nitrogenous groups > 2.6.1  Transaminases > 2.6.1.33  dTDP-4-amino-4,6-dideoxy-D-glucose transaminase

[Cross-references]
* COG: COG0399

[References]
* Peltier-Pain P et al. Characterization of Early Enzymes Involved in TDP-Aminodideoxypentose Biosynthesis en Route to Indolocarbazole AT2433. Chembiochem 16:2141-6 (2015) doi:10.1002/cbic.201500365
* Singh S et al. Structural characterization of AtmS13, a putative sugar aminotransferase involved in indolocarbazole AT2433 aminopentose biosynthesis. Proteins 83:1547-54 (2015) doi:10.1002/prot.24844
* Ahlert J et al. The calicheamicin gene cluster and its iterative type I enediyne PKS. Science 297:1173-6 (2002) PMID:12183629 [calS13]
* Gao Q et al. Deciphering indolocarbazole and enediyne aminodideoxypentose biosynthesis through comparative genomics: insights from the AT2433 biosynthetic locus. Chem Biol 13:733-43 (2006) PMID:16873021 [atmS13]
